Reaction: nitrite [side 1] + 3 methymenaquinol 7 [side 2] = 3 methylmenaquinone 7 [side 2] + NH4(+) [side 1] + 2 H2O [side 1]
Not balanced or not checked. Transport between compartments.
Compounds:
- nitrite (MNXM107; chebi:16301), NO2, charge -1, SMILES O=N[O-]
- methymenaquinol 7 (MNXM1843; seedM:cpd17026)
- methylmenaquinone 7 (MNXM1755; seedM:cpd17027)
- NH4(+) (MNXM729302; chebi:28938), H4N, charge 1, SMILES [H][N+]([H])([H])[H]
- H2O (WATER; mnx:WATER), H2O, charge 0, SMILES [H]O[H]

The same reaction in each source database:
- ModelSEED: H+ [inside] + Nitrite [inside] + 3 methymenaquinol 7 [outside] = 2 H2O [inside] + NH3 [inside] + 3 methylmenaquinone 7 [outside]

Names: Nitrite Reductase; NTRIRmmq2; nitrite reductase (cytochrome; ammonia-forming)
EC numbers: 1.7.2.2 (nitrite reductase (cytochrome; ammonia-forming))
Source identifiers: ModelSEED rxn13734
MetaNetX MNXR137682
